Organism: Escherichia coli
Category: Metabolite Pathway / Metabolic

Reactions
1. Transport: Taurine [Periplasmic Space] => Taurine [Cytosol]; transporter: taurine ABC transporter (tauA, tauB, tauC)
2. Taurine + Oxoglutaric acid + Oxygen => Succinic acid + Sulfite + Hydrogen Ion + Carbon dioxide + Aminoacetaldehyde; catalyst: Alpha-ketoglutarate-dependent taurine dioxygenase (tauD); EC 1.14.11.17
3. Sulfite + 5 Hydrogen Ion + 3 NADPH => 3 Water + Hydrogen sulfide + NADP; catalyst: sulfite reductase (cysI, cysJ); EC 1.8.1.2
4. Hydrogen sulfide + O-Acetylserine <=> Hydrogen Ion + L-Cysteine + Acetic acid; catalyst: O-acetylserine sulfhydrylase A (cysK), cysteine synthase B (cysM); EC 2.5.1.47
5. L-Cysteine => Hydrogen sulfide + Hydrogen Ion + 2-Aminoacrylic acid; catalyst: O-acetylserine sulfhydrylase A (cysK), cystathionine-β-lyase / L-cysteine desulfhydrase (metC), bifunctional β-cystathionase, PLP-dependent and regulator of maltose regulon (malY), cysteine synthase B (cysM), tryptophanase / L-cysteine desulfhydrase (tnaA)
6. 2-Aminoacrylic acid => 2-iminopropanoate; spontaneous
7. Water + 2-iminopropanoate + Hydrogen Ion => Ammonium + Pyruvic acid; spontaneous
8. Adenosine triphosphate [Cytosol] + Water [Cytosol] + 3-(N-morpholino)propanesulfonate [Periplasmic Space] => Phosphate [Cytosol] + Hydrogen Ion [Cytosol] + Adenosine diphosphate [Cytosol] + 3-(N-morpholino)propanesulfonate [Cytosol]; catalyst: aliphatic sulfonate ABC transporter (ssuB, ssuC, ssuA) in Inner Membrane
9. FMNH2 + Oxygen + 3-(N-morpholino)propanesulfonate => Sulfite + Water + Hydrogen Ion + Flavin Mononucleotide + Betaine aldehyde; catalyst: alkanesulfonate monooxygenase, FMNH2-dependent (ssuD); EC 1.14.14.5
10. Adenosine triphosphate [Cytosol] + Water [Cytosol] + Sulfate [Periplasmic Space] => Adenosine diphosphate [Cytosol] + Phosphate [Cytosol] + Hydrogen Ion [Cytosol] + Sulfate [Cytosol]; catalyst: sulfate / thiosulfate / selenate / selenite ABC transporter CysAUWSbp (cysU, sbp, cysA, cysW) in Inner Membrane
11. Hydrogen Ion + Sulfate + Adenosine triphosphate => Adenosine phosphosulfate + Pyrophosphate; catalyst: sulfate adenylyltransferase (cysD, cysN); EC 2.7.7.4
12. Adenosine phosphosulfate + Adenosine triphosphate => Adenosine diphosphate + Hydrogen Ion + Phosphoadenosine phosphosulfate; catalyst: adenylylsulfate kinase (cysC); EC 2.7.1.25
13. Water + Phosphoadenosine phosphosulfate <=> Adenosine phosphosulfate + Phosphate; catalyst: 3'(2'),5'-bisphosphate nucleotidase cysQ (cysQ); EC 3.1.3.7
14. reduced thioredoxin + Phosphoadenosine phosphosulfate => Sulfite + oxidized thioredoxin + Hydrogen Ion + Adenosine 3',5'-diphosphate; catalyst: 3'-phospho-adenylylsulfate reductase (cysH); EC 1.8.4.8
15. Cyanide + Thiosulfate => Thiocyanate + Sulfite + Hydrogen Ion; catalyst: thiosulfate sulfurtransferase (ygaP, sseA, glpE, pspE); EC 2.8.1.1

Linked pathways
Glycolysis and Pyruvate Dehydrogenase (SMP0000807)

Proteins
Taurine import ATP-binding protein TauB (tauB, Q47538); Alpha-ketoglutarate-dependent taurine dioxygenase (tauD, P37610); Sulfite reductase [NADPH] flavoprotein alpha-component (cysJ, P38038); Cysteine synthase B (cysM, P16703); Sulfate/thiosulfate import ATP-binding protein cysA (cysA, P16676); Phosphoadenosine phosphosulfate reductase (cysH, P17854); Sulfite reductase [NADPH] hemoprotein beta-component (cysI, P17846); Thiosulfate sulfurtransferase glpE (glpE, P0A6V5); Aliphatic sulfonates import ATP-binding protein SsuB (ssuB, P0AAI1); Sulfate adenylyltransferase subunit 2 (cysD, P21156); Taurine-binding periplasmic protein (tauA, Q47537); Thiosulfate sulfurtransferase PspE (pspE, P23857); Cysteine synthase A (cysK, P0ABK5); Putative aliphatic sulfonates transport permease protein ssuC (ssuC, P75851); Sulfate transport system permease protein cysW (cysW, P0AEB0); Tryptophanase (tnaA, P0A853); Taurine transport system permease protein tauC (tauC, Q47539); Sulfate-binding protein (sbp, P0AG78); Putative aliphatic sulfonates-binding protein (ssuA, P75853); Cystathionine beta-lyase metC (metC, P06721); Sulfate transport system permease protein cysT (cysU, P16701); Alkanesulfonate monooxygenase (ssuD, P80645); Adenylyl-sulfate kinase (cysC, P0A6J1); 3-mercaptopyruvate sulfurtransferase (sseA, P31142); 3'(2'),5'-bisphosphate nucleotidase cysQ (cysQ, P22255); Inner membrane protein YgaP (ygaP, P55734); Protein malY (malY, P23256); Sulfate adenylyltransferase subunit 1 (cysN, P23845)

Metabolites
2-Aminoacrylic acid; 2-iminopropanoate; 3-(N-morpholino)propanesulfonate; Acetic acid; Adenosine 3',5'-diphosphate; Adenosine diphosphate; Adenosine phosphosulfate; Adenosine triphosphate; Aminoacetaldehyde; Ammonium; Betaine aldehyde; Carbon dioxide; Cyanide; FMNH2; Flavin Mononucleotide; Hydrogen Ion; Hydrogen sulfide; L-Cysteine; NADP; NADPH; O-Acetylserine; Oxoglutaric acid; Oxygen; Phosphate; Phosphoadenosine phosphosulfate; Pyrophosphate; Pyruvic acid; Succinic acid; Sulfate; Sulfite; Taurine; Thiocyanate; Thiosulfate; Water; oxidized thioredoxin; reduced thioredoxin

Description
The sulfur metabolism pathway starts in three possible ways. The first is the uptake of sulfate through an active transport reaction via a sulfate transport system containing an ATP-binding protein which hydrolyses ATP. Sulfate is converted by the sulfate adenylyltransferase enzymatic complex to adenosine phosphosulfate through the addition of adenine from a molecule of ATP, along with one phosphate group. Adenosine phosphosulfate is further converted to phoaphoadenosine phosphosulfate through an ATP hydrolysis and dehydrogenation reaction by the adenylyl-sulfate kinase. Phoaphoadenosine phosphosulfate is finally dehydrogenated and converted to sulfite by phosphoadenosine phosphosulfate reductase. This reaction requires magnesium, and adenosine 3',5'-diphosphate is the bi-product. A thioredoxin is also oxidized. Sulfite can also be produced from the dehydrogenation of cyanide along with the conversion of thiosulfate to thiocyanate by the thiosulfate sulfurtransferase enzymatic complex. Sulfite next undergoes a series of reactions that lead to the production of pyruvic acid, which is a precursor for pathways such as gluconeogenesis. The first reaction in this series is the conversion of sulfite to hydrogen sulfide through hygrogenation and the deoxygenation of sulfite to form a water molecule. The reaction is catalyzed by the sulfite reductase [NADPH] flavoprotein alpha and beta components. Siroheme, 4Fe-4S, flavin mononucleotide, and FAD function as cofactors or prosthetic groups. Hydrogen sulfide next undergoes dehydrogenation in a reversible reaction to form L-Cysteine and acetic acid, via the cysteine synthase complex and the coenzyme pyridoxal 5'-phosphate. L-Cysteine is dehydrogenated and converted to 2-aminoacrylic acid (a bronsted acid) and hydrogen sulfide(which may be reused) by a larger enzymatic complex composed of cysteine synthase A/B, protein malY, cystathionine-β-lyase, and tryptophanase, along with the coenzyme pyridoxal 5'-phosphate. 2-aminoacrylic acid isomerizes to 2-iminopropanoate, which along with a water molecule and a hydrogen ion is lastly converted to pyruvic acid and ammonium in a spontaneous fashion. The second possible initial starting point for sulfur metabolism is the import of taurine(an alternate sulfur source) into the cytoplasm via the taurine ABC transporter complex. Taurine, oxoglutaric acid, and oxygen are converted to sulfite by the alpha-ketoglutarate-dependent taurine dioxygenase. Carbon dioxide, succinic acid, and aminoacetaldehyde are bi-products of this reaction. Sulfite next enters pyruvic acid synthesis as already described. The third variant of sulfur metabolism starts with the import of an alkyl sulfate, in this case 1-butanesulfonate, into the cytoplasm via an aliphatic sulfonate ABC transporter complex which hydrolyses ATP. 1-butanesulfonate is dehydrogenated and along with oxygen is converted to sulfite and betaine aldehyde by the FMNH2-dependent alkanesulfonate monooxygenase enzyme. Water and flavin mononucleotide(which is used in a subsequent reaction as a prosthetic group) are also produced. Sulfite is next converted to pyruvic acid by the process already described.

References
PMID 8117661, PMID 2185135, PMID 1316900, PMID 9278503, PMID 16738553, PMID 1332767, PMID 1729235, PMID 7493934, PMID 1856684, PMID 2005873, PMID 2670946, PMID 8808933, PMID 8955387

Pathway: Sulfur Metabolism (Propanesulfonate) (SMP0000941, PW000924)